3-methyl-branched fatty acid alpha-oxidation (MetaCyc pathway; reactions matched in BKMS-react)

1. 3-methyl-branched 2,3,4-saturated fatty acid + coenzyme A + ATP = 3-methyl-branched 2,3,4-saturated fatty acyl-CoA + AMP + diphosphate
   enzyme: long-chain-fatty-acid-CoA ligase (EC 6.2.1.3) [Homo sapiens ACSBG1, ACSBG2, ACSL1, ACSL3, ACSL4, ACSL5, ACSL6, SLC27A1, SLC27A2, SLC27A3, SLC27A4, SLC27A5; Mus musculus Acsbg1, Acsbg2, Acsl1, Acsl3, Acsl4, Acsl5, Acsl6, Slc27a1, Slc27a2, Slc27a3, Slc27a4, Slc27a5; Saccharomyces cerevisiae S288C FAA1, FAA2, FAA3, FAA4; Escherichia coli K-12 fadD; Arabidopsis thaliana LACS1, LACS2, LACS3, LACS4, LACS5, LACS6, LACS7, LACS8, LACS9; Bacillus subtilis subsp. subtilis str. 168 lcfA, lcfB]
   note: natural substrates, generic
   ids: MetaCyc RXN66-469
2. 2-methyl branched 2,3,4-saturated fatty acid + coenzyme A + ATP = 2-methyl branched 2,3,4-saturated fatty acyl-CoA + diphosphate + AMP
   enzyme: long-chain-fatty-acid-CoA ligase (EC 6.2.1.3) [Homo sapiens ACSBG1, ACSBG2, ACSL1, ACSL3, ACSL4, ACSL5, ACSL6, SLC27A1, SLC27A2, SLC27A3, SLC27A4, SLC27A5; Mus musculus Acsbg1, Acsbg2, Acsl1, Acsl3, Acsl4, Acsl5, Acsl6, Slc27a1, Slc27a2, Slc27a3, Slc27a4, Slc27a5; Saccharomyces cerevisiae S288C FAA1, FAA2, FAA3, FAA4; Escherichia coli K-12 fadD; Arabidopsis thaliana LACS1, LACS2, LACS3, LACS4, LACS5, LACS6, LACS7, LACS8, LACS9; Bacillus subtilis subsp. subtilis str. 168 lcfA, lcfB]
   note: natural substrates, generic
   ids: MetaCyc RXN66-483
3. 3-methyl-branched 2,3,4-saturated fatty acyl-CoA + 2-oxoglutarate + dioxygen = 2-hydroxy-3-methyl-branched 2,3,4-saturated fatty acyl-CoA + succinate + CO2
   enzyme:  (EC 1.14.11)
   note: natural substrates, generic
   ids: MetaCyc RXN66-470
4. 2-hydroxy-3-methyl-branched 2,3,4-saturated fatty acyl-CoA = 2-methyl branched 2,3,4-saturated fatty aldehyde + formyl-CoA
   enzyme: 2-hydroxyacyl-CoA lyase (EC 4.1.2.63) [Homo sapiens HACL1; Mus musculus Hacl1; Saccharomyces cerevisiae S288C PXP1; Arabidopsis thaliana HACL]
   note: natural substrates, generic
   ids: MetaCyc RXN66-471
5. 2-methyl branched 2,3,4-saturated fatty aldehyde + NAD+ + H2O = 2-methyl branched 2,3,4-saturated fatty acid + NADH + H+
   enzyme: aldehyde dehydrogenase (NAD+) (EC 1.2.1.3) [Homo sapiens ALDH1A1, ALDH1B1, ALDH3A2, ALDH3B2, ALDH7A1, ALDH9A1, ALDH2; Mus musculus Aldh1a1, Aldh1a7, Aldh1b1, Aldh3a2, Aldh3b2, Aldh3b3, Aldh7a1, Aldh9a1, Aldh2; Saccharomyces cerevisiae S288C ALD2, ALD3, HFD1; Arabidopsis thaliana ALDH22A1, ALDH2B4, ALDH2B7, ALDH2C4, ALDH3F1, ALDH3H1, ALDH3I1, ALDH7B4; Bacillus subtilis subsp. subtilis str. 168 ywdH, aldX, dhaS, aldY]
   note: natural substrates
   ids: MetaCyc RXN66-472
6. formyl-CoA + H2O = CoA + formate
   enzyme: formyl-CoA hydrolase (EC 3.1.2.10)
   note: natural substrates
   ids: KEGG R00521; MetaCyc FORMYL-COA-HYDROLASE-RXN; BRENDA BR10670
Gene names in square brackets are Swiss-Prot proteins with that EC number.